# Stevens-Johnson Syndrome Toxic Epidermal Necrolysis Spectrum
Organism: Homo sapiens
Source: DisGeNet, disease

Members (29):
1. ALB, CAV1, CELF2, COPS5, CSF3, CTNNB1, CUL1, CUL4A, DERL1, ELMO1, EP300, FBXO6, HLA-A, HLA-B, HLA-C, IFNA2, IFNG, MIF, NEDD4, NOS2, NUCB1, PARP1, PML, PSMC5, PTGER3, PTGIS, RB1, RBX1, VCP